pdxS to serS operon
Bacillus subtilis 168, SubtiWiki

Genes in order:
1. pdxS (BSU_00110): pyridoxal-5-phosphate synthase (synthase domain)
2. pdxT (BSU_00120): pyridoxal-5-phosphate synthase (glutaminase domain)
3. serS (BSU_00130): seryl-tRNA-synthetase

Repressed by: purR, spo0A
